THA_1503 regulon
Thermosipho melanesiensis BI429, RegPrecise 3

Biological process: Multidrug resistance; Multidrug efflux
Regulator family: GntR/Others
Regulator locus tag: Tmel_1357
Regulog: THA_1503 - Thermotogales
Regulator type: Transcription factor
Size: 4 genes in 1 operons
Method: comparative genomics reconstruction; positions are relative to the first gene's start codon

Regulated operons:
- THA_1504-THA_1503-THA_1502-THA_1501. Site: TGTGTTATACTTATATAGAACAAT at -1 (score 6.4). Genes: THA_1504 (Tmel_1358): hypothetical protein; THA_1503 (Tmel_1357): Transcriptional regulator, GntR family; THA_1502 (Tmel_1356): ABC transporter, permease protein; THA_1501 (Tmel_1355): ABC transporter, ATP-binding protein.
